Relations of Homo sapiens RPL10P16 in Comparative Toxicogenomics Database, through Pathway Commons
Pathway Commons computed the links between genes from records about chemicals. Many just mean that two genes share a chemical or a treatment in the cited papers.

RPL10P16 has its expression controlled by NAT10 [PMID 35877022].
RPL10P16 is affected by chloropicrin [PMID 26352163]; methylparaben [PMID 31745603].